Reaction: 2 4-deoxy-L-erythro-hex-4-enopyranuronate = 4-deoxy-alpha-L-erythro-hex-4-enopyranuronate-beta-D-mannuronate
Mass and charge balanced.
Compounds:
- 4-deoxy-L-erythro-hex-4-enopyranuronate (MNXM147828; chebi:195276), C6H7O6, charge -1, SMILES O=C([O-])C1=C[C@H](O)[C@H](O)C(O)O1
- 4-deoxy-alpha-L-erythro-hex-4-enopyranuronate-beta-D-mannuronate (MNXM148656; metacycM:CPD-17708), C12H14O12, charge -2, SMILES O=C([O-])C1=C[C@H](O)[C@H](O)[C@H](O[C@H]2[C@H](O)[C@H](O)[C@H](O)O[C@@H]2C(=O)[O-])O1

The same reaction in each source database:
- MetaCyc: 4-deoxy-alpha-L-erythro-hex-4-enopyranuronate-beta-D-mannuronate => 2 4-deoxy-L-erythro-hex-4-enopyranuronate

Names: oligo-alginate lyase
EC numbers: 4.2.2.26 (oligo-alginate lyase)
Source identifiers: MetaCyc RXN-23841
MetaNetX MNXR200323
